EC 3.5.1.23: ceramidase (BRENDA) (part 8 of 10)
Reaction: a ceramide + H2O = a carboxylate + sphingosine
Purification in Mus musculus: 151182fold [Tani 2000]
Application in Mus musculus: medicine (because of its central role in the ceramide metabolism, the enzyme may offer a novel molecular target in disorders with dysfunctional ceramide-mediated signaling) [Pizzirani 2015]
Names used in Mus musculus: alkaline ceramidase [Mao 2003, Xu 2010]; maCER1 (mouse alkaline ceramidase) [Mao 2003]; acid ceramidase [Jensen 2005, Zeidan 2006, Eliyahu 2007, Ohlsson 2008, Mao 2008, Park 2010, Pizzirani 2015, Bhabak 2013b, Ferraz 2016]; neutral CDase [Tani 2005]; neutral ceramidase [Tani 2005, Kono 2006, Ohlsson 2008, Mao 2008, Novgorodov 2011, Ito 2014, Coant 2019]; CDase [Ohlsson 2008, Houben 2008, Ito 2014]; alkaline ceramidase 1 (ACER1) [Mao 2008]; alkaline ceramidase 2 (ACER2) [Mao 2008]; alkaline ceramidase 3 (ACER3) [Mao 2008]; ceramidase [Mao 2008, Wu 2009, Houben 2008]; ACER [Xu 2010]; nCDase [Novgorodov 2011, Coant 2019]; N-acylsphingosine deacylase [Park 2010, Ferraz 2016]; aCDase [Bhabak 2013b]; ASAH2B [Coant 2019]; N-acylsphingosine amidohydrolase 2 [Coant 2019]; ASAH1 [Ferraz 2016]

Protein in Pseudomonas aeruginosa: studied in [Okino 1998, Tani 2004, Kita 2000, Ito 2014]; PA0845 (Q9I596) (strain PA01) [Nieuwenhuizen 2003]; strain PA01 [Nieuwenhuizen 2002]; AN17 [Okino 2007]; PA0845 (Q9I596) [Inoue 2009]; isolated from a patient with Alzheimer's disease [Oizumi 2014]
Reaction and mechanism in Pseudomonas aeruginosa: a ceramide + H2O = a carboxylate + sphingosine (neutral CDase contains a zinc ion in the active site that functions as a catalytic center, and the hydrolysis of the N-acyl linkage in ceramide proceeds through a mechanism that is similar to that described for zinc-dependent carboxypeptidase, reaction mechanism, overview) [Ito 2014]
Natural substrates and products in Pseudomonas aeruginosa: CDase may be a virulence factor [Nieuwenhuizen 2003]; N-acylsphingosine + H2O <=> a carboxylate + sphingosine (involved in the biosynthesis of ceramide, crucial enzyme for the regulation of the intracellular balance of the contents of ceramide, sphingosine and possibly sphingosine 1-phosphate) [Kita 2000]; N-acylsphingosine + H2O -> a carboxylate + sphingosine (involved in the biosynthesis of ceramide, crucial enzyme for the regulation of the intracellular balance of the contents of ceramide, sphingosine and possibly sphingosine 1-phosphate) [Nieuwenhuizen 2002]; additional information; comment, then products: ceramidase enhances phospholipase C-induced hemolysis by (not stated) [Okino 2007]; additional information; comment, then products: ceramidase enhances cytotoxicity induced by hemolytic phospholipase C (not stated) [Okino 2007]; additional information; comment, then products: AN17 ceramidase enhances phospholipase C-induced hemolysis by (not stated) [Okino 2007]; additional information; comment, then products: AN17 ceramidase enhances cytotoxicity induced by hemolytic phospholipase C (not stated) [Okino 2007]; ceramidase catalyzes the hydrolysis of ceramide to generate sphingosine and fatty acid, also found to catalyze the reverse reaction [Inoue 2009]; the Pseudomonas neutral CDase can hydrolyze ceramide in intact erythrocytes, leading to hemolysis. The reaction mechanism for ceramide hydrolysis in vivo appears to be the same as that for ceramide hydrolysis in vitro because the mutation of residues surrounding the catabolic zinc ion abolish the hemolytic activity along with ceramide hydrolysis by CDase in intact erythrocytes [Ito 2014]
Substrates and products in Pseudomonas aeruginosa: 7-nitrobenz-2-oxa-1,3-diazole-N-lauroylsphingosine + H2O <=> ? [Okino 1998]; N-palmitoylphytosphingosine + H2O <=> ? [Okino 1998]; N-palmitoylsphinganine + H2O <=> palmitic acid + sphinganine [Okino 1998]; N-palmitoylsphingosine + H2O <=> palmitic acid + sphingosine [Okino 1998]; N-stearoylphytosphingosine + H2O <=> ? [Okino 1998]; N-stearoylsphinganine + H2O <=> stearic acid + sphinganine [Okino 1998]; N-stearoylsphingosine + H2O <=> stearic acid + sphingosine [Okino 1998]; the C-terminal tail is essential for enzyme activity and correct folding [Tani 2004]; N-acylsphingosine + H2O -> a carboxylate + sphingosine (CDase cleaves the N-acyl linkage of ceramide to produce sphingosine and free fatty acid) [Tani 2004]; N-acylsphingosine + H2O -> a carboxylate + sphingosine (CDase hydrolyzes the amide bond in ceramides to yield free fatty acid and sphingosine) [Nieuwenhuizen 2003]; N-palmitoyl sphingosine + H2O -> palmitic acid + sphingosine [Nieuwenhuizen 2003]; D-erythro-sphingosine + (4Z,7Z,10Z,13Z,16Z,19Z)-docosahexa-4,7,10,13,16,19-enoic acid <=> N-((4Z,7Z,10Z,13Z,16Z,19Z)-docosahexa-4,7,10,13,16,19-enoyl)-D-erythro-sphingosine + H2O (50% of activity) [Kita 2000]; D-erythro-sphingosine + arachidonic acid <=> N-arachidonyl-D-erythro-sphingosine + H2O (61% of activity) [Kita 2000]; D-erythro-sphingosine + behenic acid <=> N-behenoyl-D-erythro-sphingosine + H2O (24% of activity) [Kita 2000]; D-erythro-sphingosine + cerotic acid <=> N-cerotoyl-D-erythro-sphingosine + H2O (4% of activity) [Kita 2000]; D-erythro-sphingosine + eicosapentaenoic acid <=> N-eicosapentaenyl-D-erythro-sphingosine + H2O (52% of activity) [Kita 2000]; D-erythro-sphingosine + fatty acid <=> N-acyl-D-erythro-sphingosine + H2O [Kita 2000]; D-erythro-sphingosine + lauric acid <=> N-lauroyl-D-erythro-sphingosine + H2O (72% of activity) [Kita 2000]; D-erythro-sphingosine + lignoceric acid <=> N-lignoceroyl-D-erythro-sphingosine + H2O (6% of activity) [Kita 2000]; D-erythro-sphingosine + linoleic acid <=> N-linoleoyl-D-erythro-sphingosine + H2O (66% of activity) [Kita 2000]; D-erythro-sphingosine + myristic acid <=> N-myristoyl-D-erythro-sphingosine + H2O (best substrate) [Kita 2000]; D-erythro-sphingosine + oleic acid <=> N-oleoyl-D-erythro-sphingosine + H2O (39% of activity) [Kita 2000]; D-erythro-sphingosine + palmitic acid <=> N-palmitoyl-D-erythro-sphingosine + H2O (70% of activity, palmitic acid can not be replaced with palmityl-CoA) [Kita 2000]
Substrates and products in Pseudomonas aeruginosa: D-erythro-sphingosine + stearic acid <=> N-stearoyl-D-erythro-sphingosine + H2O (49% of activity) [Kita 2000]; N-acylsphingosine + H2O <=> a carboxylate + sphingosine [Kita 2000]; (4E,2S,3R)-2-N-(10-pyrenedecanoyl)-1,3,17-trihydroxy-17-(3,5-dinitrobenzoyl)-4-heptadecene + H2O -> ? (product: fluorescent product formed upon hydrolysis of the N-acyl bond) [Nieuwenhuizen 2002]; N-acylsphingosine + H2O -> a carboxylate + sphingosine [Nieuwenhuizen 2002]; 4-nitrobenzo-2-oxa-1,3-diazole-ceramide + H2O C12 substrate chain length; products: (not stated) [Okino 2007]; 4-nitrobenzo-2-oxa-1,3-diazole-ceramide + H2O C12 substrate chain length; products: AN17 [Okino 2007]; ceramidase enhances phospholipase C-induced hemolysis by ; products: (not stated) [Okino 2007]; ceramidase enhances cytotoxicity induced by hemolytic phospholipase C; products: (not stated) [Okino 2007]; ceramidase enhances phospholipase C-induced hemolysis by ; products: AN17 [Okino 2007]; ceramidase enhances cytotoxicity induced by hemolytic phospholipase C; products: AN17 [Okino 2007]; C12-4-nitrobenzo-2-oxa-1,3-diazole-ceramide + H2O -> ? (substrate activity assay) [Inoue 2009]; the enzyme can hydrolyze human skin-specific omega-hydroxyacyl ceramides [Ito 2014]; the enzyme is able to effectively degrade ceramide in the presence of Staphylococcus aureus-derived lipids or neutral detergents [Oizumi 2014]
Cofactors in Pseudomonas aeruginosa: no cofactor required [Kita 2000]
Metals and ions in Pseudomonas aeruginosa: Ca2+ (after EDTA treatment, Ca2+ reestablishes activity completely) [Okino 1998]; Ba2+ (better activator than Mg2+) [Nieuwenhuizen 2003]; Ca2+ (Ca2+-dependent, better activator than Mg2+) [Nieuwenhuizen 2003]; Mg2+ (the maximum activity with Mg2+ is only 36% of that in presence of optimal Ca2+ or Ba2+ concentrations) [Nieuwenhuizen 2003]; Ca2+ (required) [Kita 2000]; Mg2+ (can partially replace Ca2+) [Kita 2000]; Mn2+ (can partially replace Ca2+) [Kita 2000]; divalent cation required, without strong specificity [Nieuwenhuizen 2002]; Ca2+ [Okino 2007, Inoue 2009]; Mg2+ [Inoue 2009]; Zn2+ [Inoue 2009]; Ca2+ (a calcium or magnesium ion is presumed to be important for stabilizing the two domains) [Ito 2014]; Mg2+ (a calcium or magnesium ion is presumed to be important for stabilizing the two domains) [Ito 2014]; Zn2+ (neutral CDase contains a zinc ion in the active site that functions as a catalytic center, the active center of CDase is the zinc ion itself, with the reaction following a similar mechanism as observed for zinc-dependent carboxypeptidase) [Ito 2014]
Activators (+) in Pseudomonas aeruginosa: Mg2+ [Okino 1998]; Triton X-100 [Okino 1998]; Triton X-100 (stimulates ceramide synthesis) [Kita 2000]; the enzyme is induced by lipids [Okino 2007]; cardiolipin (phosphatidylglycerol and cardiolipin, which are major lipid components of Staphylococcus aureus, are effective in stimulating the hydrolysis of human skin-type ceramides in the absence of detergents) [Ito 2014]; phosphatidylglycerol (phosphatidylglycerol and cardiolipin, which are major lipid components of Staphylococcus aureus, are effective in stimulating the hydrolysis of human skin-type ceramides in the absence of detergents) [Ito 2014]
Inhibitors (-) in Pseudomonas aeruginosa: Cu2+ [Okino 1998]; EDTA [Okino 1998]; EGTA [Okino 1998]; Hg2+ [Okino 1998]; N-oleoylethanolamine [Okino 1998]; phytosphingosine [Okino 1998]; sphinganine [Okino 1998]; sphingosine [Okino 1998]; Zn2+ [Okino 1998]; D-erythro-sphingosine (recombinant CDase, more inhibitory than L-erythro-sphingosine) [Nieuwenhuizen 2003]; DL-sphinganine (recombinant CDase) [Nieuwenhuizen 2003]; EDTA (recombinant CDase, complete inhibition, Ca2+ restores activity) [Nieuwenhuizen 2003]; EGTA (recombinant CDase, complete inhibition, Ca2+ restores activity) [Nieuwenhuizen 2003]; L-erythro-sphingosine (recombinant CDase, 0.02 mM, 20% inhibition, less inhibitory than L-erythro-sphingosine) [Nieuwenhuizen 2003]; not inhibited by 1 mM iodoacetic acid, 0.1 mM 2-mercaptoethanol, 0.05 mM hexadecylsulfonylfluoride, 1 mM p-phenylmethylsulfonylfluoride, 0.2 mM D-erythro-2-(N-myristoylamino)-1-phenyl-1-propanol, 0.5 mM N-oleoylethanolamine, L(-)- and D(-)-norephenedrin [Nieuwenhuizen 2003]; phytosphingosine (recombinant CDase, 0.02 mM, 60% inhibition) [Nieuwenhuizen 2003]; sphingosine (strong inhibitor) [Nieuwenhuizen 2003]; 1-ethyl-3-(3-dimethylaminopropyl)carbodiimide (modification of carboxyl groups completely inhibits forward and reverse reaction) [Kita 2000]; 2,3-Butanedione (modification of Arg causes about 50% inhibition of forward and reverse reaction) [Kita 2000]; N-bromosuccinimide (modification of Trp completely inhibits forward and reverse reaction) [Kita 2000]; sodium cholate (ceramide synthesis) [Kita 2000]; taurodeoxycholate (ceramide synthesis) [Kita 2000]; sphingosine (and sphingosine analogues) [Nieuwenhuizen 2002]
Ki in Pseudomonas aeruginosa: 0.0033 mM for DL-sphinganine (pH 8.5, recombinant CDase) [Nieuwenhuizen 2003]; 0.004 mM for D-erythro-sphingosine (pH 8.5, recombinant CDase) [Nieuwenhuizen 2003]
KM in Pseudomonas aeruginosa: 0.139 mM for N-palmitoylsphingosine [Okino 1998]; 0.0005 mM for (4E,2S,3R)-2-N-(10-pyrenedecanoyl)-1,3,17-trihydroxy-17-(3,5-dinitrobenzoyl)-4-heptadecene [Nieuwenhuizen 2002]
kcat in Pseudomonas aeruginosa: 0.1 s-1 for (4E,2S,3R)-2-N-(10-pyrenedecanoyl)-1,3,17-trihydroxy-17-(3,5-dinitrobenzoyl)-4-heptadecene [Nieuwenhuizen 2002]
Specific activity in Pseudomonas aeruginosa: 186 µmol/min/mg [Okino 1998]; 0.218 µmol/min/mg (intracellular recombinant CDase expressed in Escherichia coli DH5alpha, pH 8.5, hydrolysis of N-palmitoyl sphingosine) [Nieuwenhuizen 2003]; 0.239 µmol/min/mg (extracellular wild-type CDase, pH 8.5, hydrolysis of N-palmitoyl sphingosine) [Nieuwenhuizen 2003]; 0.00032 µmol/min/mg (mutant H97A/H99A) [Inoue 2009]; 0.00086 µmol/min/mg (mutant Y448A) [Inoue 2009]; 0.00198 µmol/min/mg (mutant H99A) [Inoue 2009]; 0.00228 µmol/min/mg (mutant R160A) [Inoue 2009]; 0.00301 µmol/min/mg (mutant H97A) [Inoue 2009]; 0.0146 µmol/min/mg (mutant Y460A) [Inoue 2009]; 0.02024 µmol/min/mg (wild type) [Inoue 2009]; 0.0387 µmol/min/mg (mutant E411A) [Inoue 2009]
Function in Pseudomonas aeruginosa: evolution (ceramidases are classified into three distinct groups, acid (Asah1), neutral (Asah2), and alkaline (Asah3) CDases, based on their primary structure and optimum pH. Acid CDase catabolizes ceramide in lysosomes and is found only in vertebrates. In contrast, the distribution of neutral and alkaline CDases is broad, with both being found in species ranging from lower eukaryotes to mammals; however, only neutral CDase is found in prokaryotes, including some pathogenic bacteria. Neutral CDase is thought to have gained a specific domain (mucin box) in the N-terminal region after the vertebrate split, allowing the enzyme to be stably expressed at the plasmamembrane as a type II membrane protein. Molecular evolution of neutral ceramidase acquiring a mucin box, overview) [Ito 2014]; enzyme structure-function relationship, overview. The enzyme contains a signal/anchor sequence but no mucin box [Ito 2014]; physiological function (the bacterial enzyme alone does not affect TNF-alpha gene expression in three-dimensionally cultured human primary keratinocytes. In the presence of the detergent Triton X-100, which damages stratum corneum structure, the active enzyme, but not heat-inactivated enzyme or inactive mutant enzyme, induces the production of TNF-alpha, endothelin-1, and interleukin-8, indicating that this production is dependent on ceramidase activity, it is also inhibited by a sphingosine kinase inhibitor and by an sphingosine 1-phosphate receptor antagonist VPC 23019. Among various ceramide metabolites, sphingosine and sphingosine 1-phosphate enhance the gene expression of TNF-alpha, endothelin-1, and interleukin-8, overview) [Oizumi 2014]
Localisation in Pseudomonas aeruginosa: extracellular [Okino 1998, Okino 2007]; extracellular (wild-type CDase from 3-L culture, recombinant CDase expressed in Pseudomonas putida KT2440 and Pichia pastoris GS115) [Nieuwenhuizen 2003]; inclusion body (inactive recombinant CDase expressed in Escherichia coli BL21 without its signal peptide) [Nieuwenhuizen 2003]; intracellular (recombinant CDase expressed in Escherichia coli DH5alpha and BL21) [Nieuwenhuizen 2003]; periplasm (recombinant CDase expressed in Escherichia coli DH5alpha is most likely present in periplasm) [Nieuwenhuizen 2003]; extracellular (the neutral ceramidase is secreted) [Ito 2014]
Source tissue in Pseudomonas aeruginosa: culture filtrate [Okino 1998]; cell culture (3-L culture) [Nieuwenhuizen 2003]; culture condition when the strain is cultured with sphingomyelin or phosphatidylcholine, production of the enzyme drastically increases, causing the increase of hemolytic activity in the cellfree culture supernatant. Ceramide and sphingosine are effective in promoting the production of ceramidase [Okino 2007]
Post-translational modification in Pseudomonas aeruginosa: glycoprotein (recombinant CDase expressed in Pichia pastoris GS115) [Nieuwenhuizen 2003]; CDase contains a 26 amino acids signal peptide [Nieuwenhuizen 2003]
Variants in Pseudomonas aeruginosa: truncation of six C-terminal amino acids, but not of five, results in complete loss of CDase activity [Tani 2004]; V665D (inactive mutant) [Tani 2004]; construction of a CDase-null mutant via homologous recombination and gene disruption, CDase-deficient mutants lack any CDase activity, the hemolytic activity by the CDase mutants against human erythrocytes is significantly reduced compared with that by the wild-type [Okino 2007]; E411A (mutant, Zn2+-binding site mutated) [Inoue 2009]; H97A (mutant, Zn2+-binding site mutated) [Inoue 2009]; H97A/H99A (mutant, Zn2+-binding site and deprotonation site mutated) [Inoue 2009]; H99A (mutant, deprotonation site mutated) [Inoue 2009]; R160A (mutant, deprotonation site mutated) [Inoue 2009]; Y448A (mutant, Zn2+-binding site, deprotonation site mutated) [Inoue 2009]; Y460A (mutant, interaction site with ceramide mutated) [Inoue 2009]
Subunits in Pseudomonas aeruginosa: x * 70000, SDS-PAGE [Okino 1998, Kita 2000]; the C-terminal tail is essential for enzyme activity and correct folding [Tani 2004]; x * 70000, wild-type and recombinant CDase, SDS-PAGE [Nieuwenhuizen 2003]; neutral CDase is composed of two domains: a novel NH2-terminal domain harboring an active site and an immunoglobulin-like COOH-terminal domain. A zinc-binding site is located in the center of the NH2-terminal domain, whereas a calcium/magnesium-binding site is found at the interface between the NH2-terminal and COOH-terminal domains [Ito 2014]
Molecular weight in Pseudomonas aeruginosa: 70000 Da (x * 70000, SDS-PAGE) [Okino 1998, Kita 2000]; 70000 Da (x * 70000, wild-type and recombinant CDase, SDS-PAGE) [Nieuwenhuizen 2003]
pH optimum in Pseudomonas aeruginosa: 8.5 [Okino 1998]; 8.5 (wild-type and recombinant CDase) [Nieuwenhuizen 2003]; 7.5 (ceramide synthesis) [Kita 2000]; 8.5 (activity assay) [Inoue 2009]; 8-9 [Ito 2014]
pH range in Pseudomonas aeruginosa: 5-11 (ceramide synthesis) [Kita 2000]
Temperature optimum in Pseudomonas aeruginosa: 37 assay at [Okino 2007]; 37 °C (activity assay) [Inoue 2009]
pI in Pseudomonas aeruginosa: 4.9 (recombinant CDase from inclusion bodies, expressed in Escherichia coli BL21 without its signal peptide, isoelectric focusing) [Nieuwenhuizen 2003]; 6 (sequence calculation) [Nieuwenhuizen 2003]
Thermal stability in Pseudomonas aeruginosa: 24 °C (stable at 24°C for 12 h) [Okino 1998]; 37 °C (total loss of activity after 12 h at 37°C) [Okino 1998]
Storage in Pseudomonas aeruginosa: -85°C, 2 months, with 1 mg/ml bovine serum albumin, no loss of activity [Okino 1998]
Crystal structure in Pseudomonas aeruginosa: the crystal structures of neutral CDase from Pseudomonas aeruginosa in the C2-ceramide-bound and -unbound forms are determined at 2.2 and 1.4 A resolutions, respectively [Inoue 2009]; crystal structure of neutral CDase for the ceramide-free and C2-ceramide-bound forms [Ito 2014]
Cloning in Pseudomonas aeruginosa: expression in Escherichia coli BL21(DE3) [Tani 2004]; expression in Escherichia coli DH5alpha and BL21, expression at low levels in Pseudomonas putida KT2440 and Pichia pastoris GS115, sequencing [Nieuwenhuizen 2003]; expressed in Escherichia coli JM109 [Kita 2000]; gene cdase, the gene encoding the enzyme is adjacent to that encoding hemolytic phospholipase C, plcH, in the genome of Pseudomonas aeruginosa Pseudomonas aeruginosa [Okino 2007]; into the vector pET23a for expression in Escherichia coli BL21DE3 pLysS cells, in B834DE3 pLysS cells for preparation of selenomethionine-substituted enzyme [Inoue 2009]; DNA and amino acid determination, phylogenetic tree [Ito 2014]
Purification in Pseudomonas aeruginosa: 83400fold [Okino 1998]; wild-type CDase from 3-L culture: 217fold, recombinant CDase expressed in Escherichia coli [Nieuwenhuizen 2003]; recombinant protein [Kita 2000]; using a Ni-Sepharose 6 Fast Flow and a Superdex 200 HR column [Inoue 2009]
Application in Pseudomonas aeruginosa: medicine (CDase from Pseudomonas aeruginosa may be a virulence factor in infections, may be involved in the ceramide deficiency in the horny layer of the epidermis of patients with atopic dermatitis suffering from bacterial infections) [Nieuwenhuizen 2003]
Names used in Pseudomonas aeruginosa: CDase [Tani 2004, Nieuwenhuizen 2003, Okino 2007, Inoue 2009, Ito 2014]; neutral ceramidase [Tani 2004, Okino 2007, Inoue 2009, Ito 2014, Oizumi 2014]; alkaline ceramidase [Nieuwenhuizen 2003]; N-acylsphingosine amidohydrolase [Inoue 2009]; PaCD [Inoue 2009]; PaCDase [Oizumi 2014]
Organism in Pseudomonas aeruginosa: gene cdase or PA0845 [Okino 2007]
pH Optimum in Pseudomonas aeruginosa: 8.5 assay at [Okino 2007]

Protein in Drosophila melanogaster: CDase (Q9VA70) [Acharya 2008, Ito 2014]; bwa (Q9VIP7) (gene CG13969) [Yang 2010]; studied in [Yuan 2011]; bwa (M9PDG7) [Zhang 2019]
Reaction and mechanism in Drosophila melanogaster: a ceramide + H2O = a carboxylate + sphingosine (neutral CDase contains a zinc ion in the active site that functions as a catalytic center, and the hydrolysis of the N-acyl linkage in ceramide proceeds through a mechanism that is similar to that described for zinc-dependent carboxypeptidase, reaction mechanism, overview) [Ito 2014]
Natural substrates and products in Drosophila melanogaster: ceramide + H2O -> sphingosine + fatty acid [Acharya 2008, Yang 2010, Yuan 2011]; ceramidases are a group of enzymes that catalyze the hydrolysis of ceramides to generate sphingosine, which is phosphorylated to form sphingosine 1-phosphate [Yang 2010]
Substrates and products in Drosophila melanogaster: C12-4-nitrobenzo-2-oxa-1,3-diazole-ceramide + H2O -> ? (substrate activity assay) [Acharya 2008]; palmitoyl sphingosine + H2O -> palmitate + sphingosine (substrate activity assay) [Acharya 2008]; ceramide + H2O -> sphingosine + fatty acid (ceramidase activity on D-e-C6, D-e-C12, D-e-C16, D-e-C18, and D-e-C24:1-ceramide) [Yang 2010]
Metals and ions in Drosophila melanogaster: Ca2+ (required) [Yang 2010]; Zn2+ (neutral CDase contains a zinc ion in the active site that functions as a catalytic center) [Ito 2014]
Activators (+) in Drosophila melanogaster: Bac-Dacer microsomes cause a twofold increase in ceramidase activity on D-e-C6, D-e-C12, D-e-C16, D-e-C18, and D-e-C24:1-ceramide at pH 9.0 [Yang 2010]
Inhibitors (-) in Drosophila melanogaster: CDase specific RNAi [Acharya 2008]
Specific activity in Drosophila melanogaster: 0.00052 µmol/min/mg (control w1118 fly) [Acharya 2008]; 0.00125 µmol/min/mg (CDase null mutant and CDase null expressing fat body driven CDase) [Acharya 2008]
Function in Drosophila melanogaster: metabolism (Dacer plays a role in fly development and longevity by controlling the metabolism of ceramides) [Yang 2010]; physiological function (Dacer plays a role in fly development and longevity by controlling the metabolism of ceramides. Dacer inactivation delays Drosophila pre-adult development, while Dacer inactivation increases Drosophila lifespan) [Yang 2010]; evolution (ceramidases are classified into three distinct groups, acid (Asah1), neutral (Asah2), and alkaline (Asah3) CDases, based on their primary structure and optimum pH. Acid CDase catabolizes ceramide in lysosomes and is found only in vertebrates. In contrast, the distribution of neutral and alkaline CDases is broad, with both being found in species ranging from lower eukaryotes to mammals; however, only neutral CDase is found in prokaryotes, including some pathogenic bacteria. Neutral CDase is thought to have gained a specific domain (mucin box) in the N-terminal region after the vertebrate split, allowing the enzyme to be stably expressed at the plasmamembrane as a type II membrane protein. Molecular evolution of neutral ceramidase acquiring a mucin box, overview) [Ito 2014]; enzyme structure-function relationship, homology modeling of the enzymes using Pseudomonas CDase as the template, overview. The enzyme contains a signal/anchor sequence but no mucin box [Ito 2014]; malfunction (a Dacer-deficient Drosophila melanogaster mutant has higher catalase (CAT) activity and CAT transcription level, leading to higher resistance to oxidative stress induced by paraquat. Altered antioxidative activity in Dacer mutant might be responsible for increased oxidative stress resistance. Quantitative proteomic analysis of wild-type and mutant cells. Three oxidoreductases, including two cytochrome P450 (CG3050, CG9438) and an oxoglutarate/iron-dependent dioxygenase (CG17807), are most significantly upregulated in the Dacer overexpressing mutant) [Zhang 2019]; physiological function (enzyme Dacer regulates expression of oxidative stress proteins) [Zhang 2019]
Localisation in Drosophila melanogaster: endosome [Acharya 2008]; membrane (bound) [Yang 2010]; mitochondrion [Yang 2010]; extracellular (the neutral ceramidase is exclusively secreted into the medium through a vesicular transport system when expressed in S2 cells) [Ito 2014]
Source tissue in Drosophila melanogaster: retina [Acharya 2008]; S2 cell [Acharya 2008, Ito 2014]; midgut (high mRNA levels) [Yang 2010]; high mRNA levels in the pupal stage [Yang 2010]
Post-translational modification in Drosophila melanogaster: glycoprotein (the enzyme contains N-glycan) [Ito 2014]
Variants in Drosophila melanogaster: insertional mutagenesis leading to enzyme inactivation, transposon location of the dacer mutant, overview. The mutation increases the levels of ceamides in both the pupal and adult stages, and increases pre-adult development time, lifespan, and anti-oxidative stress capacity, overview [Yang 2010]; targeted expression of neutral CDase can rescue retinal degeneration in a subset of Drosophila phototransduction mutants [Ito 2014]; generation of a Dacer-deficient Drosophila melanogaster mutant, which has higher catalase (CAT) activity and CAT transcription level, leading to higher resistance to oxidative stress induced by paraquat, quantitative proteomic analysis of wild-type and mutant cells. Three oxidoreductases, including two cytochrome P450 (CG3050, CG9438) and an oxoglutarate/iron-dependent dioxygenase (CG17807), are most significantly upregulated in the Dacer overexpressing mutant. Altered antioxidative activity in Dacer mutant might be responsible for increased oxidative stress resistance [Zhang 2019]
Subunits in Drosophila melanogaster: x * 34000, recombinant enzyme, SDS-PAGE [Yang 2010]
Molecular weight in Drosophila melanogaster: 34000 Da (x * 34000, recombinant enzyme, SDS-PAGE) [Yang 2010]
pH optimum in Drosophila melanogaster: 8 [Yang 2010]; 6.5-7.5 [Ito 2014]
pH range in Drosophila melanogaster: 6-9 (assay range) [Yang 2010]; 5-11 [Yuan 2011]
Temperature optimum in Drosophila melanogaster: 37 °C (assay at) [Yang 2010]
Cloning in Drosophila melanogaster: the Dacer/brainwashing or BWA gene CG13969 localizes to the 38B2-3 region of the left arm of the second chromosome, DNA and amino acid sequence determination and analysis, functional overexpression in High Five insect cells [Yang 2010]; DNA and amino acid determination, phylogenetic tree [Ito 2014]
Purification in Drosophila melanogaster: recombinant enzyme from High Five insect cells [Yang 2010]
Names used in Drosophila melanogaster: CDase [Acharya 2008, Ito 2014]; ceramidase [Acharya 2008]; neutral ceramidase [Acharya 2008, Yuan 2011, Ito 2014]; Dacer [Yang 2010, Zhang 2019]; Drosophila alkaline ceramidase [Yang 2010]; CDase (CDase is the only functional ceramidase present in Drosophila) [Yuan 2011]; pan-ceramidase [Yuan 2011]; alkaline ceramidase [Zhang 2019]; bwa [Zhang 2019]

References:
[Tani 2000] Tani, M.; Okino, N.; Mitsutake, S.; Tanigawa, T.; Izu, H.; Ito, M. Purification and characterization of a neutral ceramidase from mouse liver (2000), J. Biol. Chem., 275, 3462-3468.
[Okino 1998] Okino, N.; Tani, M.; Imayama, S.; Ito, M. Purification and characterization of a novel ceramidase from Pseudomonas aeruginoa (1998), J. Biol. Chem., 273, 14368-14373.
[Mao 2003] Mao, C.; Xu, R.; Szulc, Z.M.; Bielawski, J.; Becker, K.P.; Bielawska, A.; Galadari, S.H.; Hu, W.; Obeid, L.M. Cloning and characterization of a mouse endoplasmic reticulum alkaline ceramidase. An enzyme that preferentially regulates metabolism of very long chain ceramides (2003), J. Biol. Chem., 278, 31184-31191.
[Tani 2004] Tani, M.; Okino, N.; Sueyoshi, N.; Ito, M. Conserved amino acid residues in the COOH-terminal tail are indispensable for the correct folding and localization and enzyme activity of neutral ceramidase (2004), J. Biol. Chem., 279, 29351-29358.
[Nieuwenhuizen 2003] Nieuwenhuizen, W.F.; van Leeuwen, S.; Jack, R.W.; Egmond, M.R.; Gotz, F. Molecular cloning and characterization of the alkaline ceramidase from Pseudomonas aeruginosa PA01 (2003), Protein Expr. Purif., 30, 94-104.
[Kita 2000] Kita, K.; Okino, N.; Ito, M. Reverse hydrolysis reaction of a recombinant alkaline ceramidase of Pseudomonas aeruginosa (2000), Biochim. Biophys. Acta, 1485, 111-120.
[Nieuwenhuizen 2002] Nieuwenhuizen, W.F.; van Leeuwen, S.; Gotz, F.; Egmond, M.R. Synthesis of a novel fluorescent ceramide analogue and its use in the characterization of recombinant ceramidase from Pseudomonas aeruginosa PA01 (2002), Chem. Phys. Lipids, 114, 181-191.
[Jensen 2005] Jensen, J.M.; Forl, M.; Winoto-Morbach, S.; Seite, S.; Schunck, M.; Proksch, E.; Schutze, S. Acid and neutral sphingomyelinase, ceramide synthase, and acid ceramidase activities in cutaneous aging (2005), Exp. Dermatol., 14, 609-618.
[Tani 2005] Tani, M.; Igarashi, Y.; Ito, M. Involvement of neutral ceramidase in ceramide metabolism at the plasma membrane and in extracellular milieu (2005), J. Biol. Chem., 280, 36592-36600.
[Zeidan 2006] Zeidan, Y.H.; Pettus, B.J.; Elojeimy, S.; Taha, T.; Obeid, L.M.; Kawamori, T.; Norris, J.S.; Hannun, Y.A. Acid ceramidase but not acid sphingomyelinase is required for tumor necrosis factor-{alpha}-induced PGE2 production (2006), J. Biol. Chem., 281, 24695-24703.
[Kono 2006] Kono, M.; Dreier, J.L.; Ellis, J.M.; Allende, M.L.; Kalkofen, D.N.; Sanders, K.M.; Bielawski, J.; Bielawska, A.; Hannun, Y.A.; Proia, R.L. Neutral ceramidase encoded by the Asah2 gene is essential for the intestinal degradation of sphingolipids (2006), J. Biol. Chem., 281, 7324-7331.
[Okino 2007] Okino, N.; Ito, M. Ceramidase enhances phospholipase C-induced hemolysis by Pseudomonas aeruginosa (2007), J. Biol. Chem., 282, 6021-6030.
[Eliyahu 2007] Eliyahu, E.; Park, J.H.; Shtraizent, N.; He, X.; Schuchman, E.H. Acid ceramidase is a novel factor required for early embryo survival (2007), FASEB J., 21, 1403-1409.
[Ohlsson 2008] Ohlsson, L.; Hjelte, L.; Huehn, M.; Scholte, B.J.; Wilke, M.; Flodstroem-Tullberg, M.; Nilsson, A. Expression of intestinal and lung alkaline sphingomyelinase and neutral ceramidase in cystic fibrosis f508del transgenic mice (2008), J. Pediatr. Gastroenterol. Nutr., 47, 547-554.
[Mao 2008] Mao, C.; Obeid, L.M. Ceramidases: regulators of cellular responses mediated by ceramide, sphingosine, and sphingosine-1-phosphate (2008), Biochim. Biophys. Acta, 1781, 424-434.
[Wu 2009] Wu, B.X.; Zeidan, Y.H.; Hannun, Y.A. Downregulation of neutral ceramidase by gemcitabine: Implications for cell cycle regulation (2009), Biochim. Biophys. Acta, 1791, 730-739.
[Inoue 2009] Inoue, T.; Okino, N.; Kakuta, Y.; Hijikata, A.; Okano, H.; Goda, H.M.; Tani, M.; Sueyoshi, N.; Kambayashi, K.; Matsumura, H.; Kai, Y.; Ito, M. Mechanistic insights into the hydrolysis and synthesis of ceramide by neutral ceramidase (2009), J. Biol. Chem., 284, 9566-9577.
[Acharya 2008] Acharya, J.K.; Dasgupta, U.; Rawat, S.S.; Yuan, C.; Sanxaridis, P.D.; Yonamine, I.; Karim, P.; Nagashima, K.; Brodsky, M.H.; Tsunoda, S.; Acharya, U. Cell-nonautonomous function of ceramidase in photoreceptor homeostasis (2008), Neuron, 57, 69-79.
[Houben 2008] Houben, E.; Hachem, J.P.; De Paepe, K.; Rogiers, V. Epidermal ceramidase activity regulates epidermal desquamation via stratum corneum acidification (2008), Skin Pharmacol. Physiol., 21, 111-118.
[Yang 2010] Yang, Q.; Gong, Z.J.; Zhou, Y.; Yuan, J.Q.; Cheng, J.; Tian, L.; Li, S.; Lin, X.D.; Xu, R.; Zhu, Z.R.; Mao, C. Role of Drosophila alkaline ceramidase (Dacer) in Drosophila development and longevity (2010), Cell. Mol. Life Sci., 67, 1477-1490.
[Xu 2010] Xu, R.; Sun, W.; Jin, J.; Obeid, L.M.; Mao, C. Role of alkaline ceramidases in the generation of sphingosine and its phosphate in erythrocytes (2010), FASEB J., 24, 2507-2515.
[Novgorodov 2011] Novgorodov, S.A.; Wu, B.X.; Gudz, T.I.; Bielawski, J.; Ovchinnikova, T.V.; Hannun, Y.A.; Obeid, L.M. Novel pathway of ceramide production in mitochondria: thioesterase and neutral ceramidase produce ceramide from sphingosine and acyl-CoA (2011), J. Biol. Chem., 286, 25352-25362.
[Park 2010] Park, J.; Yoon, S. Ceramide, a crucial functional lipid, and its metabolic regulation by acid ceramidase (2010), Food Sci. Biotechnol., 19, 859-864.
[Yuan 2011] Yuan, C.; Rao, R.P.; Jesmin, N.; Bamba, T.; Nagashima, K.; Pascual, A.; Preat, T.; Fukusaki, E.; Acharya, U.; Acharya, J.K. CDase is a pan-ceramidase in Drosophila (2011), Mol. Biol. Cell, 22, 33-43.
[Pizzirani 2015] Pizzirani, D.; Bach, A.; Realini, N.; Armirotti, A.; Mengatto, L.; Bauer, I.; Girotto, S.; Pagliuca, C.; De Vivo, M.; Summa, M.; Ribeiro, A.; Piomelli, D. Benzoxazolone carboxamides: potent and systemically active inhibitors of intracellular acid ceramidase (2015), Angew. Chem. Int. Ed. Engl., 54, 485-489.
[Ito 2014] Ito, M.; Okino, N.; Tani, M. New insight into the structure, reaction mechanism, and biological functions of neutral ceramidase (2014), Biochim. Biophys. Acta, 1841, 682-691.
[Bhabak 2013b] Bhabak, K.P.; Hauser, A.; Redmer, S.; Banhart, S.; Heuer, D.; Arenz, C. Development of a novel FRET probe for the real-time determination of ceramidase activity (2013), ChemBioChem, 14, 1049-1052.
[Oizumi 2014] Oizumi, A.; Nakayama, H.; Okino, N.; Iwahara, C.; Kina, K.; Matsumoto, R.; Ogawa, H.; Takamori, K.; Ito, M.; Suga, Y.; Iwabuchi, K. Pseudomonas-derived ceramidase induces production of inflammatory mediators from human keratinocytes via sphingosine-1-phosphate (2014), PLoS ONE, 9, e89402.
[Coant 2019] Coant, N.; Hannun, Y.A. Neutral ceramidase advances in mechanisms, cell regulation, and roles in cancer (2019), Adv. Biol. Regul., 71, 141-146 .
[Ferraz 2016] Ferraz, M.J.; Marques, A.R.; Appelman, M.D.; Verhoek, M.; Strijland, A.; Mirzaian, M.; Scheij, S.; Ouairy, C.M.; Lahav, D.; Wisse, P.; Overkleeft, H.S.; Boot, R.G.; Aerts, J.M. Lysosomal glycosphingolipid catabolism by acid ceramidase formation of glycosphingoid bases during deficiency of glycosidases (2016), FEBS Lett., 590, 716-725 .
[Zhang 2019] Zhang, C.H.; Zhang, M.J.; Shi, X.X.; Mao, C.; Zhu, Z.R. Alkaline ceramidase mediates the oxidative stress response in Drosophila melanogaster through sphingosine (2019), J. Insect Sci., 19, 13 .